Source: MiMeDB, the Microbial Metabolites Database

Reactions (main precursor => main product)
CL(10:0/16:1(11Z)/18:1(9Z)/22:0) => 2-MLCL(10:0/0:0/18:1(9Z)/22:0); enzyme: Cardiolipin-specific deacylase 1, mitochondrial; found in 2 microbes, among them Saccharomyces cerevisiae, Schizosaccharomyces pombe; source RHEA
CL(10:0/16:1(11Z)/18:1(9Z)/22:1(11Z)) => 2-MLCL(10:0/0:0/18:1(9Z)/22:1(11Z)); enzyme: Cardiolipin-specific deacylase 1, mitochondrial; found in 2 microbes, among them Saccharomyces cerevisiae, Schizosaccharomyces pombe; source RHEA
CL(10:0/16:1(11Z)/18:1(9Z)/22:1(9Z)) => 2-MLCL(10:0/0:0/18:1(9Z)/22:1(9Z)); enzyme: Cardiolipin-specific deacylase 1, mitochondrial; found in 2 microbes, among them Saccharomyces cerevisiae, Schizosaccharomyces pombe; source RHEA
CL(10:0/16:1(11Z)/18:1(9Z)/24:0) => 2-MLCL(10:0/0:0/18:1(9Z)/24:0); enzyme: Cardiolipin-specific deacylase 1, mitochondrial; found in 2 microbes, among them Saccharomyces cerevisiae, Schizosaccharomyces pombe; source RHEA
CL(10:0/16:1(11Z)/18:1(9Z)/24:1(11Z)) => 2-MLCL(10:0/0:0/18:1(9Z)/24:1(11Z)); enzyme: Cardiolipin-specific deacylase 1, mitochondrial; found in 2 microbes, among them Saccharomyces cerevisiae, Schizosaccharomyces pombe; source RHEA
CL(10:0/16:1(11Z)/18:1(9Z)/24:1(9Z)) => 2-MLCL(10:0/0:0/18:1(9Z)/24:1(9Z)); enzyme: Cardiolipin-specific deacylase 1, mitochondrial; found in 2 microbes, among them Saccharomyces cerevisiae, Schizosaccharomyces pombe; source RHEA
CL(10:0/16:1(11Z)/18:1(9Z)/26:0) => 2-MLCL(10:0/0:0/18:1(9Z)/26:0); enzyme: Cardiolipin-specific deacylase 1, mitochondrial; found in 2 microbes, among them Saccharomyces cerevisiae, Schizosaccharomyces pombe; source RHEA
CL(10:0/16:1(11Z)/18:1(9Z)/26:1(11Z)) => 2-MLCL(10:0/0:0/18:1(9Z)/26:1(11Z)); enzyme: Cardiolipin-specific deacylase 1, mitochondrial; found in 2 microbes, among them Saccharomyces cerevisiae, Schizosaccharomyces pombe; source RHEA
CL(10:0/16:1(11Z)/18:1(9Z)/28:0) => 2-MLCL(10:0/0:0/18:1(9Z)/28:0); enzyme: Cardiolipin-specific deacylase 1, mitochondrial; found in 2 microbes, among them Saccharomyces cerevisiae, Schizosaccharomyces pombe; source RHEA
CL(10:0/16:1(11Z)/18:1(9Z)/28:1(11Z)) => 2-MLCL(10:0/0:0/18:1(9Z)/28:1(11Z)); enzyme: Cardiolipin-specific deacylase 1, mitochondrial; found in 2 microbes, among them Saccharomyces cerevisiae, Schizosaccharomyces pombe; source RHEA
CL(10:0/16:1(11Z)/20:0/20:0) => 2-MLCL(10:0/0:0/20:0/20:0); enzyme: Cardiolipin-specific deacylase 1, mitochondrial; found in 2 microbes, among them Saccharomyces cerevisiae, Schizosaccharomyces pombe; source RHEA
CL(10:0/16:1(11Z)/20:0/20:1(11Z)) => 2-MLCL(10:0/0:0/20:0/20:1(11Z)); enzyme: Cardiolipin-specific deacylase 1, mitochondrial; found in 2 microbes, among them Saccharomyces cerevisiae, Schizosaccharomyces pombe; source RHEA
CL(10:0/16:1(11Z)/20:0/20:1(13Z)) => 2-MLCL(10:0/0:0/20:0/20:1(13Z)); enzyme: Cardiolipin-specific deacylase 1, mitochondrial; found in 2 microbes, among them Saccharomyces cerevisiae, Schizosaccharomyces pombe; source RHEA
CL(10:0/16:1(11Z)/20:0/22:0) => 2-MLCL(10:0/0:0/20:0/22:0); enzyme: Cardiolipin-specific deacylase 1, mitochondrial; found in 2 microbes, among them Saccharomyces cerevisiae, Schizosaccharomyces pombe; source RHEA
CL(10:0/16:1(11Z)/20:0/22:1(11Z)) => 2-MLCL(10:0/0:0/20:0/22:1(11Z)); enzyme: Cardiolipin-specific deacylase 1, mitochondrial; found in 2 microbes, among them Saccharomyces cerevisiae, Schizosaccharomyces pombe; source RHEA
CL(10:0/16:1(11Z)/20:0/22:1(9Z)) => 2-MLCL(10:0/0:0/20:0/22:1(9Z)); enzyme: Cardiolipin-specific deacylase 1, mitochondrial; found in 2 microbes, among them Saccharomyces cerevisiae, Schizosaccharomyces pombe; source RHEA
CL(10:0/16:1(11Z)/20:0/24:0) => 2-MLCL(10:0/0:0/20:0/24:0); enzyme: Cardiolipin-specific deacylase 1, mitochondrial; found in 2 microbes, among them Saccharomyces cerevisiae, Schizosaccharomyces pombe; source RHEA
CL(10:0/16:1(11Z)/20:0/24:1(11Z)) => 2-MLCL(10:0/0:0/20:0/24:1(11Z)); enzyme: Cardiolipin-specific deacylase 1, mitochondrial; found in 2 microbes, among them Saccharomyces cerevisiae, Schizosaccharomyces pombe; source RHEA
CL(10:0/16:1(11Z)/20:0/24:1(9Z)) => 2-MLCL(10:0/0:0/20:0/24:1(9Z)); enzyme: Cardiolipin-specific deacylase 1, mitochondrial; found in 2 microbes, among them Saccharomyces cerevisiae, Schizosaccharomyces pombe; source RHEA
CL(10:0/16:1(11Z)/20:0/26:0) => 2-MLCL(10:0/0:0/20:0/26:0); enzyme: Cardiolipin-specific deacylase 1, mitochondrial; found in 2 microbes, among them Saccharomyces cerevisiae, Schizosaccharomyces pombe; source RHEA
CL(10:0/16:1(11Z)/20:0/26:1(11Z)) => 2-MLCL(10:0/0:0/20:0/26:1(11Z)); enzyme: Cardiolipin-specific deacylase 1, mitochondrial; found in 2 microbes, among them Saccharomyces cerevisiae, Schizosaccharomyces pombe; source RHEA
CL(10:0/16:1(11Z)/20:1(11Z)/20:1(11Z)) => 2-MLCL(10:0/0:0/20:1(11Z)/20:1(11Z)); enzyme: Cardiolipin-specific deacylase 1, mitochondrial; found in 2 microbes, among them Saccharomyces cerevisiae, Schizosaccharomyces pombe; source RHEA
CL(10:0/16:1(11Z)/20:1(11Z)/20:1(13Z)) => 2-MLCL(10:0/0:0/20:1(11Z)/20:1(13Z)); enzyme: Cardiolipin-specific deacylase 1, mitochondrial; found in 2 microbes, among them Saccharomyces cerevisiae, Schizosaccharomyces pombe; source RHEA
CL(10:0/16:1(11Z)/20:1(11Z)/22:0) => 2-MLCL(10:0/0:0/20:1(11Z)/22:0); enzyme: Cardiolipin-specific deacylase 1, mitochondrial; found in 2 microbes, among them Saccharomyces cerevisiae, Schizosaccharomyces pombe; source RHEA
CL(10:0/16:1(11Z)/20:1(11Z)/22:1(11Z)) => 2-MLCL(10:0/0:0/20:1(11Z)/22:1(11Z)); enzyme: Cardiolipin-specific deacylase 1, mitochondrial; found in 2 microbes, among them Saccharomyces cerevisiae, Schizosaccharomyces pombe; source RHEA
CL(10:0/16:1(11Z)/20:1(11Z)/22:1(9Z)) => 2-MLCL(10:0/0:0/20:1(11Z)/22:1(9Z)); enzyme: Cardiolipin-specific deacylase 1, mitochondrial; found in 2 microbes, among them Saccharomyces cerevisiae, Schizosaccharomyces pombe; source RHEA
CL(10:0/16:1(11Z)/20:1(11Z)/24:0) => 2-MLCL(10:0/0:0/20:1(11Z)/24:0); enzyme: Cardiolipin-specific deacylase 1, mitochondrial; found in 2 microbes, among them Saccharomyces cerevisiae, Schizosaccharomyces pombe; source RHEA
CL(10:0/16:1(11Z)/20:1(11Z)/24:1(11Z)) => 2-MLCL(10:0/0:0/20:1(11Z)/24:1(11Z)); enzyme: Cardiolipin-specific deacylase 1, mitochondrial; found in 2 microbes, among them Saccharomyces cerevisiae, Schizosaccharomyces pombe; source RHEA
CL(10:0/16:1(11Z)/20:1(11Z)/24:1(9Z)) => 2-MLCL(10:0/0:0/20:1(11Z)/24:1(9Z)); enzyme: Cardiolipin-specific deacylase 1, mitochondrial; found in 2 microbes, among them Saccharomyces cerevisiae, Schizosaccharomyces pombe; source RHEA
CL(10:0/16:1(11Z)/20:1(11Z)/26:0) => 2-MLCL(10:0/0:0/20:1(11Z)/26:0); enzyme: Cardiolipin-specific deacylase 1, mitochondrial; found in 2 microbes, among them Saccharomyces cerevisiae, Schizosaccharomyces pombe; source RHEA
CL(10:0/16:1(11Z)/20:1(11Z)/26:1(11Z)) => 2-MLCL(10:0/0:0/20:1(11Z)/26:1(11Z)); enzyme: Cardiolipin-specific deacylase 1, mitochondrial; found in 2 microbes, among them Saccharomyces cerevisiae, Schizosaccharomyces pombe; source RHEA
CL(10:0/16:1(11Z)/20:1(13Z)/20:1(11Z)) => 2-MLCL(10:0/0:0/20:1(13Z)/20:1(11Z)); enzyme: Cardiolipin-specific deacylase 1, mitochondrial; found in 2 microbes, among them Saccharomyces cerevisiae, Schizosaccharomyces pombe; source RHEA
CL(10:0/16:1(11Z)/20:1(13Z)/20:1(13Z)) => 2-MLCL(10:0/0:0/20:1(13Z)/20:1(13Z)); enzyme: Cardiolipin-specific deacylase 1, mitochondrial; found in 2 microbes, among them Saccharomyces cerevisiae, Schizosaccharomyces pombe; source RHEA
CL(10:0/16:1(11Z)/20:1(13Z)/22:0) => 2-MLCL(10:0/0:0/20:1(13Z)/22:0); enzyme: Cardiolipin-specific deacylase 1, mitochondrial; found in 2 microbes, among them Saccharomyces cerevisiae, Schizosaccharomyces pombe; source RHEA
CL(10:0/16:1(11Z)/20:1(13Z)/22:1(11Z)) => 2-MLCL(10:0/0:0/20:1(13Z)/22:1(11Z)); enzyme: Cardiolipin-specific deacylase 1, mitochondrial; found in 2 microbes, among them Saccharomyces cerevisiae, Schizosaccharomyces pombe; source RHEA
CL(10:0/16:1(11Z)/20:1(13Z)/22:1(9Z)) => 2-MLCL(10:0/0:0/20:1(13Z)/22:1(9Z)); enzyme: Cardiolipin-specific deacylase 1, mitochondrial; found in 2 microbes, among them Saccharomyces cerevisiae, Schizosaccharomyces pombe; source RHEA
CL(10:0/16:1(11Z)/20:1(13Z)/24:0) => 2-MLCL(10:0/0:0/20:1(13Z)/24:0); enzyme: Cardiolipin-specific deacylase 1, mitochondrial; found in 2 microbes, among them Saccharomyces cerevisiae, Schizosaccharomyces pombe; source RHEA
CL(10:0/16:1(11Z)/20:1(13Z)/24:1(11Z)) => 2-MLCL(10:0/0:0/20:1(13Z)/24:1(11Z)); enzyme: Cardiolipin-specific deacylase 1, mitochondrial; found in 2 microbes, among them Saccharomyces cerevisiae, Schizosaccharomyces pombe; source RHEA
CL(10:0/16:1(11Z)/20:1(13Z)/24:1(9Z)) => 2-MLCL(10:0/0:0/20:1(13Z)/24:1(9Z)); enzyme: Cardiolipin-specific deacylase 1, mitochondrial; found in 2 microbes, among them Saccharomyces cerevisiae, Schizosaccharomyces pombe; source RHEA
CL(10:0/16:1(11Z)/20:1(13Z)/26:0) => 2-MLCL(10:0/0:0/20:1(13Z)/26:0); enzyme: Cardiolipin-specific deacylase 1, mitochondrial; found in 2 microbes, among them Saccharomyces cerevisiae, Schizosaccharomyces pombe; source RHEA
CL(10:0/16:1(11Z)/20:1(13Z)/26:1(11Z)) => 2-MLCL(10:0/0:0/20:1(13Z)/26:1(11Z)); enzyme: Cardiolipin-specific deacylase 1, mitochondrial; found in 2 microbes, among them Saccharomyces cerevisiae, Schizosaccharomyces pombe; source RHEA
CL(10:0/16:1(11Z)/22:0/22:0) => 2-MLCL(22:0/22:0/10:0/0:0); enzyme: Cardiolipin-specific deacylase 1, mitochondrial; found in 2 microbes, among them Saccharomyces cerevisiae, Schizosaccharomyces pombe; source RHEA
CL(10:0/16:1(11Z)/22:0/22:1(11Z)) => 2-MLCL(10:0/0:0/22:0/22:1(11Z)); enzyme: Cardiolipin-specific deacylase 1, mitochondrial; found in 2 microbes, among them Saccharomyces cerevisiae, Schizosaccharomyces pombe; source RHEA
CL(10:0/16:1(11Z)/22:0/22:1(9Z)) => 2-MLCL(10:0/0:0/22:0/22:1(9Z)); enzyme: Cardiolipin-specific deacylase 1, mitochondrial; found in 2 microbes, among them Saccharomyces cerevisiae, Schizosaccharomyces pombe; source RHEA
CL(10:0/16:1(11Z)/22:0/24:0) => 2-MLCL(10:0/0:0/22:0/24:0); enzyme: Cardiolipin-specific deacylase 1, mitochondrial; found in 2 microbes, among them Saccharomyces cerevisiae, Schizosaccharomyces pombe; source RHEA
CL(10:0/16:1(11Z)/22:0/24:1(11Z)) => 2-MLCL(10:0/0:0/22:0/24:1(11Z)); enzyme: Cardiolipin-specific deacylase 1, mitochondrial; found in 2 microbes, among them Saccharomyces cerevisiae, Schizosaccharomyces pombe; source RHEA
CL(10:0/16:1(11Z)/22:0/24:1(9Z)) => 2-MLCL(10:0/0:0/22:0/24:1(9Z)); enzyme: Cardiolipin-specific deacylase 1, mitochondrial; found in 2 microbes, among them Saccharomyces cerevisiae, Schizosaccharomyces pombe; source RHEA
CL(10:0/16:1(11Z)/22:1(11Z)/22:1(11Z)) => 2-MLCL(22:1(11Z)/22:1(11Z)/10:0/0:0); enzyme: Cardiolipin-specific deacylase 1, mitochondrial; found in 2 microbes, among them Saccharomyces cerevisiae, Schizosaccharomyces pombe; source RHEA
CL(10:0/16:1(11Z)/22:1(11Z)/22:1(9Z)) => 2-MLCL(22:1(11Z)/22:1(9Z)/10:0/0:0); enzyme: Cardiolipin-specific deacylase 1, mitochondrial; found in 2 microbes, among them Saccharomyces cerevisiae, Schizosaccharomyces pombe; source RHEA
CL(10:0/16:1(11Z)/22:1(11Z)/24:0) => 2-MLCL(10:0/0:0/22:1(11Z)/24:0); enzyme: Cardiolipin-specific deacylase 1, mitochondrial; found in 2 microbes, among them Saccharomyces cerevisiae, Schizosaccharomyces pombe; source RHEA
CL(10:0/16:1(11Z)/22:1(11Z)/24:1(11Z)) => 2-MLCL(10:0/0:0/22:1(11Z)/24:1(11Z)); enzyme: Cardiolipin-specific deacylase 1, mitochondrial; found in 2 microbes, among them Saccharomyces cerevisiae, Schizosaccharomyces pombe; source RHEA
CL(10:0/16:1(11Z)/22:1(11Z)/24:1(9Z)) => 2-MLCL(10:0/0:0/22:1(11Z)/24:1(9Z)); enzyme: Cardiolipin-specific deacylase 1, mitochondrial; found in 2 microbes, among them Saccharomyces cerevisiae, Schizosaccharomyces pombe; source RHEA
CL(10:0/16:1(11Z)/22:1(9Z)/22:1(11Z)) => 2-MLCL(22:1(9Z)/22:1(11Z)/10:0/0:0); enzyme: Cardiolipin-specific deacylase 1, mitochondrial; found in 2 microbes, among them Saccharomyces cerevisiae, Schizosaccharomyces pombe; source RHEA
CL(10:0/16:1(11Z)/22:1(9Z)/22:1(9Z)) => 2-MLCL(22:1(9Z)/22:1(9Z)/10:0/0:0); enzyme: Cardiolipin-specific deacylase 1, mitochondrial; found in 2 microbes, among them Saccharomyces cerevisiae, Schizosaccharomyces pombe; source RHEA
CL(10:0/16:1(11Z)/22:1(9Z)/24:0) => 2-MLCL(10:0/0:0/22:1(9Z)/24:0); enzyme: Cardiolipin-specific deacylase 1, mitochondrial; found in 2 microbes, among them Saccharomyces cerevisiae, Schizosaccharomyces pombe; source RHEA
CL(10:0/16:1(11Z)/22:1(9Z)/24:1(11Z)) => 2-MLCL(10:0/0:0/22:1(9Z)/24:1(11Z)); enzyme: Cardiolipin-specific deacylase 1, mitochondrial; found in 2 microbes, among them Saccharomyces cerevisiae, Schizosaccharomyces pombe; source RHEA
CL(10:0/16:1(11Z)/22:1(9Z)/24:1(9Z)) => 2-MLCL(10:0/0:0/22:1(9Z)/24:1(9Z)); enzyme: Cardiolipin-specific deacylase 1, mitochondrial; found in 2 microbes, among them Saccharomyces cerevisiae, Schizosaccharomyces pombe; source RHEA
CL(10:0/16:1(11Z)/23:1(11Z)/23:1(11Z)) => 2-MLCL(23:1(11Z)/23:1(11Z)/10:0/0:0); enzyme: Cardiolipin-specific deacylase 1, mitochondrial; found in 2 microbes, among them Saccharomyces cerevisiae, Schizosaccharomyces pombe; source RHEA
CL(10:0/16:1(11Z)/23:1(11Z)/23:1(9Z)) => 2-MLCL(23:1(11Z)/23:1(9Z)/10:0/0:0); enzyme: Cardiolipin-specific deacylase 1, mitochondrial; found in 2 microbes, among them Saccharomyces cerevisiae, Schizosaccharomyces pombe; source RHEA
CL(10:0/16:1(11Z)/23:1(9Z)/23:1(11Z)) => 2-MLCL(23:1(9Z)/23:1(11Z)/10:0/0:0); enzyme: Cardiolipin-specific deacylase 1, mitochondrial; found in 2 microbes, among them Saccharomyces cerevisiae, Schizosaccharomyces pombe; source RHEA
CL(10:0/16:1(11Z)/23:1(9Z)/23:1(9Z)) => 2-MLCL(23:1(9Z)/23:1(9Z)/10:0/0:0); enzyme: Cardiolipin-specific deacylase 1, mitochondrial; found in 2 microbes, among them Saccharomyces cerevisiae, Schizosaccharomyces pombe; source RHEA
CL(10:0/16:1(9Z)/10:0/16:1(9Z)) => 2-MLCL(10:0/0:0/10:0/16:1(9Z)); enzyme: Cardiolipin-specific deacylase 1, mitochondrial; found in 2 microbes, among them Saccharomyces cerevisiae, Schizosaccharomyces pombe; source RHEA
CL(10:0/16:1(9Z)/16:1(11Z)/18:0) => 2-MLCL(10:0/0:0/16:1(11Z)/18:0); enzyme: Cardiolipin-specific deacylase 1, mitochondrial; found in 2 microbes, among them Saccharomyces cerevisiae, Schizosaccharomyces pombe; source RHEA
CL(10:0/16:1(9Z)/16:1(11Z)/18:1(11Z)) => 2-MLCL(10:0/0:0/16:1(11Z)/18:1(11Z)); enzyme: Cardiolipin-specific deacylase 1, mitochondrial; found in 2 microbes, among them Saccharomyces cerevisiae, Schizosaccharomyces pombe; source RHEA
CL(10:0/16:1(9Z)/16:1(11Z)/18:1(9Z)) => 2-MLCL(10:0/0:0/16:1(11Z)/18:1(9Z)); enzyme: Cardiolipin-specific deacylase 1, mitochondrial; found in 2 microbes, among them Saccharomyces cerevisiae, Schizosaccharomyces pombe; source RHEA
CL(10:0/16:1(9Z)/16:1(11Z)/20:0) => 2-MLCL(10:0/0:0/16:1(11Z)/20:0); enzyme: Cardiolipin-specific deacylase 1, mitochondrial; found in 2 microbes, among them Saccharomyces cerevisiae, Schizosaccharomyces pombe; source RHEA
CL(10:0/16:1(9Z)/16:1(11Z)/20:1(11Z)) => 2-MLCL(10:0/0:0/16:1(11Z)/20:1(11Z)); enzyme: Cardiolipin-specific deacylase 1, mitochondrial; found in 2 microbes, among them Saccharomyces cerevisiae, Schizosaccharomyces pombe; source RHEA
CL(10:0/16:1(9Z)/16:1(11Z)/20:1(13Z)) => 2-MLCL(10:0/0:0/16:1(11Z)/20:1(13Z)); enzyme: Cardiolipin-specific deacylase 1, mitochondrial; found in 2 microbes, among them Saccharomyces cerevisiae, Schizosaccharomyces pombe; source RHEA
CL(10:0/16:1(9Z)/16:1(11Z)/22:0) => 2-MLCL(10:0/0:0/16:1(11Z)/22:0); enzyme: Cardiolipin-specific deacylase 1, mitochondrial; found in 2 microbes, among them Saccharomyces cerevisiae, Schizosaccharomyces pombe; source RHEA
CL(10:0/16:1(9Z)/16:1(11Z)/22:1(11Z)) => 2-MLCL(10:0/0:0/16:1(11Z)/22:1(11Z)); enzyme: Cardiolipin-specific deacylase 1, mitochondrial; found in 2 microbes, among them Saccharomyces cerevisiae, Schizosaccharomyces pombe; source RHEA
CL(10:0/16:1(9Z)/16:1(11Z)/22:1(9Z)) => 2-MLCL(10:0/0:0/16:1(11Z)/22:1(9Z)); enzyme: Cardiolipin-specific deacylase 1, mitochondrial; found in 2 microbes, among them Saccharomyces cerevisiae, Schizosaccharomyces pombe; source RHEA
CL(10:0/16:1(9Z)/16:1(11Z)/24:0) => 2-MLCL(10:0/0:0/16:1(11Z)/24:0); enzyme: Cardiolipin-specific deacylase 1, mitochondrial; found in 2 microbes, among them Saccharomyces cerevisiae, Schizosaccharomyces pombe; source RHEA
CL(10:0/16:1(9Z)/16:1(11Z)/24:1(11Z)) => 2-MLCL(10:0/0:0/16:1(11Z)/24:1(11Z)); enzyme: Cardiolipin-specific deacylase 1, mitochondrial; found in 2 microbes, among them Saccharomyces cerevisiae, Schizosaccharomyces pombe; source RHEA
CL(10:0/16:1(9Z)/16:1(11Z)/24:1(9Z)) => 2-MLCL(10:0/0:0/16:1(11Z)/24:1(9Z)); enzyme: Cardiolipin-specific deacylase 1, mitochondrial; found in 2 microbes, among them Saccharomyces cerevisiae, Schizosaccharomyces pombe; source RHEA
CL(10:0/16:1(9Z)/16:1(11Z)/26:0) => 2-MLCL(10:0/0:0/16:1(11Z)/26:0); enzyme: Cardiolipin-specific deacylase 1, mitochondrial; found in 2 microbes, among them Saccharomyces cerevisiae, Schizosaccharomyces pombe; source RHEA
CL(10:0/16:1(9Z)/16:1(11Z)/26:1(11Z)) => 2-MLCL(10:0/0:0/16:1(11Z)/26:1(11Z)); enzyme: Cardiolipin-specific deacylase 1, mitochondrial; found in 2 microbes, among them Saccharomyces cerevisiae, Schizosaccharomyces pombe; source RHEA
CL(10:0/16:1(9Z)/16:1(11Z)/28:0) => 2-MLCL(10:0/0:0/16:1(11Z)/28:0); enzyme: Cardiolipin-specific deacylase 1, mitochondrial; found in 2 microbes, among them Saccharomyces cerevisiae, Schizosaccharomyces pombe; source RHEA
CL(10:0/16:1(9Z)/16:1(11Z)/28:1(11Z)) => 2-MLCL(10:0/0:0/16:1(11Z)/28:1(11Z)); enzyme: Cardiolipin-specific deacylase 1, mitochondrial; found in 2 microbes, among them Saccharomyces cerevisiae, Schizosaccharomyces pombe; source RHEA
CL(10:0/16:1(9Z)/16:1(11Z)/30:0) => 2-MLCL(10:0/0:0/16:1(11Z)/30:0); enzyme: Cardiolipin-specific deacylase 1, mitochondrial; found in 2 microbes, among them Saccharomyces cerevisiae, Schizosaccharomyces pombe; source RHEA
CL(10:0/16:1(9Z)/16:1(9Z)/18:0) => 2-MLCL(10:0/0:0/16:1(9Z)/18:0); enzyme: Cardiolipin-specific deacylase 1, mitochondrial; found in 2 microbes, among them Saccharomyces cerevisiae, Schizosaccharomyces pombe; source RHEA

Reaction type: Deacylation